Reaction: an oxidized putidaredoxin [iron-sulfur] cluster (MNXM12543) + (1R,4R,5R)-5-hydroxycamphor (MNXM1369750) + H2O (WATER) = reduced putidaredoxin (MNXM21520) + (1R,4R)-camphor (MNXM732948) + O2 (MNXM735438)
Not balanced or not checked.
Compounds:
- an oxidized putidaredoxin [iron-sulfur] cluster (MNXM12543; metacycM:Oxidized-Putidaredoxins), Fe2S2*8, charge 2, SMILES [*][*][Fe+3]1([*][*])[S-2][Fe+3]([*][*])([*][*])[S-2]1
- (1R,4R,5R)-5-hydroxycamphor (MNXM1369750; chebi:15398), C10H16O2, charge 0, SMILES CC1(C)[C@H]2CC(=O)[C@]1(C)C[C@H]2O
- H2O (WATER; mnx:WATER), H2O, charge 0, SMILES [H]O[H]
- reduced putidaredoxin (MNXM21520; chebi:14971)
- (1R,4R)-camphor (MNXM732948; chebi:15396), C10H16O, charge 0, SMILES CC1(C)[C@@H]2CC[C@@]1(C)C(=O)C2
- O2 (MNXM735438; chebi:15379), O2, charge 0, SMILES O=O

The same reaction in each source database:
- KEGG: Reduced putidaredoxin + (+)-Camphor + Oxygen <=> (+)-exo-5-Hydroxycamphor + Oxidized putidaredoxin + H2O
- ModelSEED: O2 + D-Camphor + Putidaredoxin = H2O + (+)-exo-5-Hydroxycamphor + Oxidized putidaredoxin

Names: (+)-camphor,reduced-putidaredoxin:oxygen oxidoreductase (5-hydroxylating); (+)-Camphor,reduced-putidaredoxin:oxygen oxidoreductase (5-hydroxylating); (+)-Camphor,reduced-putidaredoxin:oxygen oxidoreductase; R03818; camphor 5-monooxygenase
EC numbers: 1.14.15.1 (camphor 5-monooxygenase)
Source identifiers: KEGG R03818, ModelSEED rxn06496
MetaNetX MNXR108450
